Increase, pulmonate breathing leads to Decrease, Growth
Key event relationship 2802, AOP-Wiki
Upstream event: Increase, pulmonate breathing
Downstream event: Decrease, Growth

Part of:
- Energy deposition from internalized Ra-226 decay lower oxygen binding capacity of hemocyanin (AOP 473)